A KEGG ortholog group

[Diseases]
- Complex cortical dysplasia with other brain malformations (H01881)

[Functional classification]
- KEGG Orthology (KO) > Brite Hierarchies > Protein families: metabolism > Protein phosphatases and associated proteins
- KEGG Orthology (KO) > Brite Hierarchies > Protein families: signaling and cellular processes > Cytoskeleton proteins
- Protein phosphatases and associated proteins > Protein serine/threonine phosphatases > Phosphoprotein phosphatases (PPPs) > Protein phosphatase-1 > PP1-interacting proteins (PIPs)
- Cytoskeleton proteins > Eukaryotic cytoskeleton proteins > Actin filaments / Microfilaments > Actin-binding proteins > Cross-linking proteins
- Cytoskeleton proteins > Eukaryotic cytoskeleton proteins > Intermediate filaments > Intermediate filament-binding proteins

The ortholog described above: calmodulin-regulated spectrin-associated protein
KEGG ortholog K17493
Symbol: CAMSAP

[Genes in model organisms]
- Homo sapiens (human): CAMSAP1, CAMSAP2, CAMSAP3
- Mus musculus (house mouse): Camsap1, Camsap2, Camsap3
- Drosophila melanogaster (fruit fly): Patronin
- Caenorhabditis elegans (nematode): ptrn-1
- Rattus norvegicus (rat): Camsap2, Camsap1, Camsap3
- Danio rerio (zebrafish): 100007608, camsap1a, camsap3, camsap2b, camsap1b, camsap2a

[References]
- Bai SW et al. Identification and characterization of a set of conserved and new regulators of cytoskeletal organization, cell morphology and migration. BMC Biol 9:54 (2011) doi:10.1186/1741-7007-9-54
- Tanaka N et al. Nezha/CAMSAP3 and CAMSAP2 cooperate in epithelial-specific organization of noncentrosomal microtubules. Proc Natl Acad Sci U S A 109:20029-34 (2012) doi:10.1073/pnas.1218017109
